Organism: Homo sapiens

Steps (the source gives no order; links and order are inferred where one step's product is used by another):

Step 1: Complex assembly
Equation: NGF [extracellular region] + NGF R (NGFR) → NGF/NGF R
Where:
  NGF/NGF R = complex of NGF, NGF R (NGFR)
Followed by: step 2

Step 2: Complex assembly
Equation: SHC/GRB2/SOS-1 + NGF/NGF R → NGF/NGF R/SHC/GRB2/SOS-1
Where:
  SHC/GRB2/SOS-1 = complex of GRB2, SHC (SHC1), Sos1
  NGF/NGF R/SHC/GRB2/SOS-1 = complex of SHC (SHC1), NGF, GRB2, NGF R (NGFR), Sos1
Followed by: step 3

Step 3
Equation: RAS (HRAS) + guanosine 5`-triphosphate → RAS (HRAS) {active} + nucleoside diphosphate
Catalyst: NGF/NGF R/SHC/GRB2/SOS-1
Followed by: step 4

Step 4
Equation: RAF1 → RAF1 {active}
Catalyst: RAS (HRAS) {active}
Followed by: step 5

Step 5
Equation: MEK2 (MAP2K2) + MEK1 (MAP2K1) → MEK1 (MAP2K1) {active} + MEK2 (MAP2K2) {active}
Catalyst: RAF1 {active}
Followed by: step 11, step 6

Step 6
Equation: ERK1 (MAPK3) + ERK2 (MAPK1) → ERK2 (MAPK1) {active} + ERK1 (MAPK3) {active}
Catalyst: MEK1 (MAP2K1) {active} | MEK2 (MAP2K2) {active}
Followed by: step 7

Step 7
Equation: EGR1 → EGR1 {active}
Location: nucleus
Catalyst: ERK1 (MAPK3) {active} | ERK2 (MAPK1) {active}
Followed by: step 8

Step 8: Gene expression
Product: P35 (CDK5R1)
Location: nucleus
Activators (+): EGR1 {active}
Followed by: step 9

Step 9: Transport
Equation: P35 (CDK5R1) [nucleus] → P35 (CDK5R1) [cytoplasm]
Followed by: step 10

Step 10: Complex assembly
Equation: P35 (CDK5R1) [cytoplasm] + CDK5 → P35/CDK5
Where:
  P35/CDK5 = complex of P35 (CDK5R1), CDK5
Followed by: step 11

Step 11
Equation: MEK1 (MAP2K1) {active} → MEK1 (MAP2K1) {inactive}
Catalyst: P35/CDK5

Members (14): CDK5, CDK5R1, EGR1, GRB2, HRAS, MAP2K1, MAP2K2, MAPK1, MAPK3, NGF, NGFR, RAF1, SHC1, SOS1

Pathway: phosphorylation of mek1 by cdk5/p35 down regulates the map kinase pathway
BioCarta (as imported by the Pathway Interaction Database) cdk5pathway